# mini-ykkC - Caulobacterales

Organism: Caulobacterales
Source: RegPrecise 3
Regulator type: RNA regulatory element
Genomes: Caulobacter crescentus CB15 (1 genes); Caulobacter sp. K31 (1 genes); Phenylobacterium zucineum HLK1 (1 genes); Caulobacter segnis ATCC 21756 (1 genes)

Regulated gene orthologs, most conserved first:
- ykkC (Quaternary ammonium compound-resistance protein sugE): 4 of 4 genomes (CC3443, Caul_4732, PHZ_c0240, Cseg_0241)

Biological process: Multidrug resistance
Regulator family: RF01068
